Organism: Burkholderia vietnamiensis G4
Source: RegPrecise 3
Regulator type: Transcription factor
Size: 2 genes in 1 operons
Method: comparative genomics reconstruction; positions are relative to the first gene's start codon

Regulated operons:
Operon PF02627-PF07883
  Site: GGTGGTCAC-(15)-ATTGGTCAT-(5)-CGGGCCAGT at -107 (score 12.5)
  PF02627 (Bcep1808_4831): 4-carboxymuconolactone decarboxylase domain/alkylhydroperoxidase AhpD family core domain protein
  PF07883 (Bcep1808_4830): Cupin 2, conserved barrel

Regulon: BPSS1200 regulon
Regulator family: GntR/MocR
Regulator locus tag: Bcep1808_4832
Regulog: BPSS1200 - Burkholderia
